Complex: Dlg1-Kcna1 complex
Organism: Rattus norvegicus
Source: CORUM 5.0

Subunits:
1. Dlg1
2. Kcna1